5 reactions in ModelSEED biochemistry, ordered through shared intermediates.

1. ATP + CoA + Anthranilate <=> PPi + AMP + Anthranilyl-CoA
  Anthranilate:CoA ligase (AMP-forming), rxn00723; EC 6.2.1.32; dG'0 -2.8 +/- 0.4 kcal/mol (eQuilibrator)
2. 2 H+ + 2 Malonyl-CoA + Anthranilyl-CoA => 3 CoA + 3 CO2 + 2-methyl-4-hydroxyquinoline
  unnamed reaction, rxn40985
3. Farnesyldiphosphate + 2-methyl-4-hydroxyquinoline => PPi + Aurachin D
  unnamed reaction, rxn47259
4. NADPH + O2 + H+ + Aurachin D => H2O + NADP + 9'-hydroxy-aurachin D
  unnamed reaction, rxn45537
5. NADPH + O2 + H+ + 9'-hydroxy-aurachin D => H2O + NADP + aurachin RE
  unnamed reaction, rxn46410

Name of this MetaCyc pathway: aurachin RE biosynthesis
Classes: Aurachin Biosynthesis; Antibiotic Biosynthesis; Secondary Metabolite Biosynthesis